Arabidopsis thaliana: enzymatic reactions outside pathways, EC 1.14 (part 2 of 3)

Source: AraCyc

Reactions (part 2 of 3):
- β-carotene + 4 reduced ferredoxin [iron-sulfur] cluster + 4 H+ + 2 dioxygen => zeaxanthin + 4 oxidized ferredoxin [iron-sulfur] cluster + 2 H2O (EC 1.14.15.24; RXN1F-152)
   enzyme: Beta-carotene 3-hydroxylase 1, chloroplastic, encoded by β-OHase 1 (AT4G25700)
   enzyme: β-ring hydroxylase, encoded by β-OHase 2 (AT5G52570); evidence: PMID 12782726, 11587509. Note: A second Arabidopsis thaliana β-hydroxylase shares 70% identity with the β-ring hydroxylase previously identified [PMID 11587509]. The gene was isolated and expressed in recombinant E. coli strains engineered to accumulate β- or ε-carotenes: in a β-carotene-accumulating background, the β-hydroxylase 2 cDNA produced 90% zeaxanthin and 6% of β-cryptoxanthin intermediate; in an ε-carotene-accumulating background (δ-carotene), the cDNA produced only small amounts (<6%) of the hydroxylated product: ε,ψ-carotene-3-ol [PMID 11587509]. The enzyme was not tested for its ability to hydroxylase α-carotene, but it is hypothesized that it can perform this activity [PMID 12782726]. Moreover, mutants deficient in the production of this enzyme were isolated and shown to be defective in the production of β-ring hydroxylated carotenoids. The mere depletion of one gene does not suffice to abolish the activity as a degree of genetic redundancy was observed for this activity [PMID 12782726].
- a (2R,3S,4S)-leucoanthocyanidin + 2-oxoglutarate + dioxygen + H+ => an anthocyanidin with a 3-hydroxy group + succinate + CO2 + H2O (EC 1.14.20.4; RXN-18385)
   enzyme: anthocyanidin synthase, encoded by AT4G22870, AT1G49390, AT3G55970, AT2G38240, AT5G05600, AT3G11180
   enzyme: leucoanthocyanidin dioxygenase, encoded by AT4G22880; evidence: PMID 9112784. Note: Cloned and characterized in [PMID 9112784] (cloning based on EST YAY780).
- 11α,30-dihydroxy-β-amyrin + a reduced [NADPH-hemoprotein reductase] + dioxygen => 30-hydroxy-11-oxo-β-amyrin + an oxidized [NADPH-hemoprotein reductase] + 2 H2O (EC 1.14.19; RXN-13491)
   enzyme: enzyme, encoded by AT3G14620, AT3G14660
- β-carotene + 2 reduced electron acceptor + 2 dioxygen => echinenone + 2 oxidized electron acceptor + 3 H2O (EC 1.14.99.63; RXN-8184)
   enzyme: beta-carotene 4-ketolase, encoded by AT5G49555
- a flavanone + dioxygen + a reduced [NADPH-hemoprotein reductase] => a 3',5'-dihydroxy isoflavanone + H2O + an oxidized [NADPH-hemoprotein reductase] (EC 1.14.14.81; RXN-13192)
   enzyme: flavonoid 3',5'-hydroxylase, encoded by AT4G12334, AT1G74110
   enzyme: geraniol 9-/8-hydroxylase, encoded by AT2G45550
- β-amyrin + a reduced [NADPH-hemoprotein reductase] + dioxygen => oleanolate + an oxidized [NADPH-hemoprotein reductase] + H2O + H+ (EC 1.14.14.126; RXN-13509)
   enzyme: beta-amyrin 28-monooxygenase, encoded by AT5G36140, AT5G36110, AT5G36130
- octane + dioxygen + 2 reduced rubredoxin + 2 H+ => octan-1-ol + H2O + 2 oxidized rubredoxin (EC 1.14.15.3; ALKANE-1-MONOOXYGENASE-RXN)
   enzyme: alkane 1-monooxygenase, encoded by AT1G24540, AT1G13140, AT4G39480, AT3G26125, AT1G13150, AT5G08250
   enzyme: Cytochrome P450 86B1, encoded by CYP86B1 (AT5G23190); located in endoplasmic reticulum; evidence: PMID 19525321. Note: The Arabidopsis CYP86B1 is highly expressed in roots. Comparing to the wild type, the mutant plants had a different root and seed coat aliphatic polyester composition in which C22- and C24-hydroxyacids and their corresponding dicarboxylates were strongly reduced. It indicated that CYP86B1 encodes a very long chain fatty acid ω-hydroxylase, which prefers the C22 and C24 substrates [PMID 19525321]. This substrate specificity differs from the only other fatty acid ω-hydroxylase known to be involved in suberin biosynthesis in Arabidopsis, CYP86A1. The in vivo substrate, i.e. free fatty acid, CoA ester, or fatty acid bound to glycerol, of CYP86B1 is unknown. No enzyme activity and kinetic characterization data is available.
   enzyme: Cytochrome P450 86A1, encoded by CYP86A1 (AT5G58860); located in endoplasmic reticulum; evidence: PMID 18544608, 9500987. Note: CYP86A1 is specifically expressed in roots and is involved in root suberin biosynthesis. Arabidopsis CYP86A1 mutants had a significant reduction of root suberin monomer contents, most notably omega-hydroxyacids of chain length C16 and C18, and alpha,omega-diacids with chain length C16-C20. Among the CYP86 and CYP94 fatty acid omega-hydroxylase subfamilies, CYP86A1 is so far the only one identified to be involved in suberin biosynthesis [PMID 18544608]. The catalytic activity of CYP86A1 was demonstrated in microsomes from yeast expressing the Arabidopsis gene [PMID 9500987]. CYP86A1 was clearly shown a fatty acid omega-hydroxylase that metabolized saturated and unsaturated mid to long chain fatty acids. The highest catalytic activity was found with palmitate, followed by oleate. Stearate, however, was not metabolized by CYP86A1.
- (4S)-limonene + a reduced [NADPH-hemoprotein reductase] + dioxygen => (-)-trans-isopiperitenol + an oxidized [NADPH-hemoprotein reductase] + H2O (EC 1.14.14.99; --LIMONENE-3-MONOOXYGENASE-RXN)
   enzyme: (S)-limonene 3-monooxygenase, encoded by AT1G70420
- echinenone + 2 reduced electron acceptor + 2 dioxygen => canthaxanthin + 2 oxidized electron acceptor + 3 H2O (EC 1.14.99.63; RXN-8185)
   enzyme: beta-carotene 4-ketolase, encoded by AT5G49555
- pheophorbide a + dioxygen + 2 reduced ferredoxin [iron-sulfur] cluster + 2 H+ => red chlorophyll catabolite + 2 oxidized ferredoxin [iron-sulfur] cluster (EC 1.14.15.17; RXN-7740)
   enzyme: pheophorbide a oxygenase, encoded by AT1G28760, AT3G49840, AT2G24820, AT5G67610
   enzyme: pheophorbide a oxygenase, encoded by PAO (AT3G44880); located in chloroplast membrane; evidence: PMID 16113212, 14657372, 14701922, 12223835. Note: The Arabidopsis thaliana PAO gene was expressed in E. coli. When crude extracts containing the recombinant PAO enzyme were assayed in the presence of the Arabidopsis red chlorophyll catabolite reductase, pheophorbide a was converted to the primary fluorescent catabolite pFCC-1 with an apparent Km of 6.0 μM [PMID 14657372]. PAO was therefore shown to encode a protein with red chlorophyll catabolite (RCC) reductase activity. This protein is a nonheme iron-containing monooxygenase which catalyzes the reduction of pheophorbide a to form red chlorophyll catabolite (RCC). This step depends on the presence of reduced ferredoxin (Fd) which is generated either by NADPH through the pentose phosphate cycle or by the action of photosystem I [PMID 12223835]. Pheophorbide b was said not to be a substrate for the enzyme (data not shown) [PMID 14657372]. Mutant plants deficient in PAO (pao1) accumulate pheophorbide a in a time-dependent manner [PMID 16113212].
- 5-methoxy-2-methyl-3-(all-trans-octaprenyl)benzene-1,4-diol + dioxygen + a reduced electron acceptor => 3-demethylubiquinol-8 + H2O + an oxidized electron acceptor (EC 1.14.99.60; OCTAPRENYL-METHYL-METHOXY-BENZOQ-OH-RXN)
   enzyme: 3-demethoxyubiquinol 3-hydroxylase, encoded by AT1G24340
- 1-chloro-3-nitrobenzene + dioxygen + NADH => 3-chlorocatechol + nitrite + NAD+ (EC 1.14.12.23; RXN-16794)
   enzyme: nitroarene dioxygenase, encoded by AT1G71500
- abieta-8,11,13-triene + a reduced [NADPH-hemoprotein reductase] + dioxygen => ferruginol + an oxidized [NADPH-hemoprotein reductase] + H2O (EC 1.14.14.175; RXN-16786)
   enzyme: ferruginol synthase, encoded by AT1G13710
- an N-3-fumaramoyl-(S)-2,3-diaminopropanoyl-[DdaD non-ribosomal peptide synthase] + 2-oxoglutarate + dioxygen => an N-3-(R,R)-epoxysuccinamoyl-(S)-2,3-diaminopropanoyl-[DdaD non-ribosomal peptide synthase] + succinate + CO2 (EC 1.14.11; RXN-16989)
   enzyme: enzyme, encoded by AT3G21360
- (22R)-22-hydroxycholesterol + dioxygen + a reduced [NADPH-hemoprotein reductase] => (22R)-22,26-dihydroxycholesterol + H2O + an oxidized [NADPH-hemoprotein reductase] (EC 1.14.14; RXN18C3-3)
   enzyme: enzyme, encoded by AT3G56630, AT1G34540
- 4,4-dimethyl-5α-cholest-7-en-3β-ol + dioxygen + a ferrocytochrome b5 + H+ => 3β-hydroxy-4β-methyl-5α-cholest-7-ene-4α-carboxylate + a ferricytochrome b5 + H2O (EC 1.14.18.9; RXN-13188)
   enzyme: Methylsterol monooxygenase 1-2, encoded by AT4G22756; evidence: PMID 14653780. Note: Several lines of evidence suggest that this enzyme is involved in the first of two demethylation steps that occur during plant sterol biosynthesis [PMID 14653780]. It should be capable of performing the reaction: a 4,4-dimethyl-9β,19-cyclopropylsterol + 3NADPH + 3H+ + 3O2 -> a 4α-carboxy, 4β-methyl-9β,19-cyclopropylsterol) + 3NADP+ + 3H2O. Enzymes of this class carry out three successive monooxygenation steps on the methyl group causing it to undergo the following series of changes: CH3->CH2OH->CHO->COOH. The final product of these reactions can then be acted on by a 3β-hydroxysteroid-dehydrogenase/C4-decarboxylase and a 3-keto-reductase to produce the final monomethylated product [PMID 14653780]. But, to date, no direct assays of this enzyme's activities have been performed.
   enzyme: 4alpha-methylsterol monooxygenase, encoded by AT4G22755
   enzyme: 4α-methyl-δ7-sterol-4α-methyl oxidase, encoded by AT2G29390; evidence: PMID 14653780. Note: Several lines of evidence suggest that this enzyme is involved in the second of two demethylation steps that occur during plant sterol biosynthesis [PMID 14653780]. It should be capable of performing the reaction: 4α-methyl-δ7-sterol + 3 NADPH + 3H+ + 3 O2 -> a 4α-carboxy, δ-7-sterol + 3 NADP+ + 3 H2O. Enzymes of this class carry out three successive monooxygenation steps on the methyl group causing it to undergo the following series of changes: CH3->CH2OH->CHO->COOH. The final product of these reactions can then be acted on by a 3β-hydroxysteroid-dehydrogenase/C4-decarboxylase and a 3-keto-reductase to produce the final demethylated product [PMID 14653780]. To date, no direct assays of this enzyme's activities have been performed.
   enzyme: 4,4-dimethyl-9β,19-cyclopropylsterol-4α-methyl oxidase, encoded by AT4G12110; evidence: PMID 14653780. Note: Several lines of evidence suggest that this enzyme is involved in the first of two demethylation steps that occur during plant sterol biosynthesis [PMID 14653780]. It should be capable of performing the reaction: a 4,4-dimethyl-9β,19-cyclopropylsterol + 3NADPH + 3H+ + 3O2 -> a 4α-carboxy, 4β-methyl-9β,19-cyclopropylsterol) + 3NADP+ + 3H2O. Enzymes of this class carry out three successive monooxygenation steps on the methyl group causing it to undergo the following series of changes: CH3->CH2OH->CHO->COOH. The final product of these reactions can then be acted on by a 3β-hydroxysteroid-dehydrogenase/C4-decarboxylase and a 3-keto-reductase to produce the final monomethylated product [PMID 14653780]. But, to date, no direct assays of this enzyme's activities have been performed.
   enzyme: 4-α-methyl-δ7-sterol-4α-methyl oxidase, encoded by AT1G07420; evidence: PMID 11707264, 14653780. Note: Several lines of evidence suggest that this enzyme is involved in the second of two demethylation steps that occur during plant sterol biosynthesis [PMID 14653780]. It should be capable of performing the reaction: 4α-methyl-δ7-sterol + 3 NADPH + 3H+ + 3 O2 -> a 4α-carboxy, δ-7-sterol + 3 NADP+ + 3 H2O. Enzymes of this class carry out three successive monooxygenation steps on the methyl group causing it to undergo the following series of changes: CH3->CH2OH->CHO->COOH. The final product of these reactions can then be acted on by a 3β-hydroxysteroid-dehydrogenase/C4-decarboxylase and a 3-keto-reductase to produce the final demethylated product [PMID 14653780]. To date, no direct assays of this enzyme's activities have been performed.
- 1-chloro-3-nitrobenzene + dioxygen + NADH => 4-chlorocatechol + nitrite + NAD+ (EC 1.14.12.23; RXN-16795)
   enzyme: nitroarene dioxygenase, encoded by AT1G71500
- stearoyl-CoA + 2 ferrocytochrome b5 + dioxygen + 2 H+ => oleoyl-CoA + 2 ferricytochrome b5 + 2 H2O (EC 1.14.19.1; 1.14.19.1-RXN)
   enzyme: stearoyl-CoA 9-desaturase, encoded by FAB2 (AT2G43710)
- a 14α-methylsteroid + 3 dioxygen + 3 reduced [NADPH-hemoprotein reductase] => a Δ14steroid + formate + 4 H2O + 3 oxidized [NADPH-hemoprotein reductase] + H+ (EC 1.14.14.154; RXN-13961)
   enzyme: sterol 14alpha-demethylase, encoded by AT3G04030, AT3G20960
   enzyme: Myb-related protein 2, encoded by CYP51G1 (AT1G11680); evidence: PMID 15377227, 11437378. Note: Obtusifoliol 14α-demethylase is a sterol 14α-demethylase, which is classified as CYP51, a member of the cytochrome P450 monooxygenase superfamily. CYP51 is essential for sterol biosynthesis and it is assumed to be the only orthologous P450 family that exists in the fungi, mammal and plant kingdom. Whereas in animals and fungi the 14α-methyl group is the first of the C14 and C4 methyls to be removed, in higher plants the 14α-methyl is removed after the C4 methyl disappears in the main biosynthetic pathway.
- β-amyrin + a reduced [NADPH-hemoprotein reductase] + dioxygen => 16α-hydroxy-β-amyrin + an oxidized [NADPH-hemoprotein reductase] + H2O (EC 1.14.14.171; RXN-18956)
   enzyme: beta-amyrin 16alpha-hydroxylase, encoded by AT1G12740
- codeine + 2-oxoglutarate + dioxygen => morphine + formaldehyde + succinate + CO2 (EC 1.14.11.32; RXN-8152)
   enzyme: codeine 3-O-demethylase, encoded by AT5G20550, AT5G20400, AT1G49390, AT5G54000, AT4G25310
- gibberellin A15 (closed lactone form) + dioxygen + 2-oxoglutarate => gibberellin A37 (closed lactone form) + succinate + CO2 (EC 1.14.11; RXN-7680)
   enzyme: gibberellin 3-oxidase, encoded by GA3ox1 (AT1G15550); evidence: PMID 2236013, 9625708. Note: The GA4 gene was isolated from floral apices of the ga1-2 mutant of Arabidopsis thaliana L. Heynh. This gene was shown to encode a gibberellin 3β-hydroxylase (GA3OX). The recombinant GA 3β-oxidase was expressed in E. coli, the bacterial cell lysates of which was used to assess the conversion efficiency of the protein towards a number of radiolabeled gibberellins (GAs) [PMID 9625708]. Of the various GAs tested GA9 was the preferred substrate, which is consistent with the predominance of non-13-hydroxylated GAs in Arabidopsis. GA3OX was also shown to efficiently convert GA20 and to a lesser extent GA15, GA24 and GA44 [PMID 9625708]. Interestingly, the closed lactone form of GA15 was hydroxylated almost as efficiently as GA20 (see reaction gibberellin A15 (closed lactone form) + dioxygen + 2-oxoglutarate => gibberellin A37 (closed lactone form) + succinate + CO2), while the open lactone was a poor substrate [PMID 9625708]. In general, C19-GAs are much better substrates for GA3OX than C19-GAs.
- ent-kaurene + dioxygen + a reduced [NADPH-hemoprotein reductase] => ent-kaur-16-en-19-oate + H2O + an oxidized [NADPH-hemoprotein reductase] + H+ (EC 1.14.14.86; RXN-13190)
   enzyme: ent-kaurene oxidase, encoded by GA3 (AT5G25900); evidence: PMID 11722763, 9671797, 9952446. Note: The Arabidopsis GA3 gene was expressed in yeast and shown to encode for an enzyme (KO, ent-kaurene oxidase) catalyzing the three steps of the gibberellin biosynthesis pathway from ent-kaurene to ent-kaurenoic acid (KA) [PMID 9952446]. Those three steps, involving the sequential triple hydroxylation of the same carbon position (C-19 methyl group), go as follows: ent-kaurene to ent-kaurenol (step1) to ent-kaurenal (step2) to KA (step3).
- 2-(cystein-S-yl)-2-(1H-indol-3-yl)-acetonitrile + dioxygen + a reduced [NADPH-hemoprotein reductase] => camalexin + hydrogen cyanide + CO2 + H2O + an oxidized [NADPH-hemoprotein reductase] (EC 1.14.19.52; RXN-18199)
   enzyme: camalexin synthase, encoded by AT3G26160, AT3G26190, AT1G13090, AT3G26280, AT3G44250, AT3G53290, AT1G13110, AT3G26210, AT3G26180, AT5G35715, AT3G26150, AT3G26170, AT3G26230, AT3G26220, AT3G53280, AT1G13080, AT3G26200
   enzyme: Bifunctional dihydrocamalexate synthase/camalexin synthase, encoded by CYP71B15 (AT3G26830); evidence: PMID 19567706, 16766671. Note: CYP71B15 catalyzes the final step in camalexin biosynthesis. Its expression is induced locally upon infection by camalexin-inducing pathogens. CYP71B15 is a novel plant enzyme in that it is the only known cytochrome P450 in plants results in simultaneous decarboxylation and introduction of a C-C double bond.
- 6-hydroxynicotinate + NADH + 2 H+ + dioxygen => 2,5-dihydroxypyridine + NAD+ + CO2 + H2O (EC 1.14.13.114; RXN-7573)
   enzyme: 6-hydroxynicotinate 3-monooxygenase, encoded by AT5G11330
- a dihydroceramide + dioxygen + a ferrocytochrome b5 + H+ => a sphingosine ceramide + a ferricytochrome b5 + H2O (EC 1.14.19.17; RXN-16332)
   enzyme: Sphingolipid delta(4)-desaturase DES1-like, encoded by AT4G04930
- thymine + 2-oxoglutarate + dioxygen => 5-hydroxymethyluracil + succinate + CO2 (EC 1.14.11.6; THYMINE-DIOXYGENASE-RXN)
   enzyme: thymine dioxygenase, encoded by AT3G46480, AT4G13400, AT3G46500
- (+)-valencene + a reduced [NADPH-hemoprotein reductase] + dioxygen => (+)-nootkatone + an oxidized [NADPH-hemoprotein reductase] + H2O (EC 1.14.14; RXN-19789)
   enzyme: enzyme, encoded by AT5G44620, AT4G12300, AT4G22710, AT4G12330, AT4G22690
- dioxygen + a reduced [NADPH-hemoprotein reductase] + taxa-4(5),11(12)-diene => H2O + an oxidized [NADPH-hemoprotein reductase] + taxa-4(20),11-dien-5α-ol (EC 1.14.14.176; 1.14.99.37-RXN)
   enzyme: taxadiene 5alpha-hydroxylase, encoded by AT2G42850
- 2-nitrotoluene + dioxygen + NADH => 3-methylcatechol + nitrite + NAD+ (EC 1.14.12.23; RXN-8819)
   enzyme: nitroarene dioxygenase, encoded by AT1G71500
- L-tryptophan + a reduced [NADPH-hemoprotein reductase] + dioxygen => (E)-(indol-3-yl)acetaldehyde oxime + an oxidized [NADPH-hemoprotein reductase] + H2O + CO2 (EC 1.14.14.156; RXN-1402)
   enzyme: CYP79B2 tryptophan monooxygenase, encoded by CYP79B2 (AT4G39950.1)
   enzyme: tryptophan N-monooxygenase, encoded by AT1G58265
- (R)-2-hydroxyhexadecanoate + dioxygen => pentadecanoate + CO2 + H2O (EC 1.14.18.12; RXN-20650)
   enzyme: 2-hydroxy fatty acid dioxygenase, encoded by AT1G74440, AT1G18720
- a (2S)-flavan-4-one + 2-oxoglutarate + dioxygen => a (2R,3R)-dihydroflavonol + succinate + CO2 (EC 1.14.11.9; 1.14.11.9-RXN)
   enzyme: flavanone 3-dioxygenase, encoded by AT4G10490, AT5G24530, AT4G10500, AT5G43935, AT5G63600, AT2G44800, AT1G06645, AT5G63595, AT1G04380, AT1G79760, AT3G19010, AT3G60290, AT5G07480, AT5G59540
   enzyme: Flavonol synthase/flavanone 3-hydroxylase, encoded by FLS (AT5G08640); evidence: PMID 9112784, 12126705. Note: The gene encoding the flavonol synthase (FLS) involved in flavonoid biosynthesis was identified in Arabidopsis thaliana [PMID 9112784]. The enzyme was recombinant expressed in E. coli and characterized. The purified enzyme catalyzed the formation of quercetin and kaempferol from its corresponding dihydroflavonol precursors [PMID 12126705].
   enzyme: naringenin 3-dioxygenase, encoded by AT3G51240
   enzyme: 1-aminocyclopropane-1-carboxylate oxidase homolog 10, encoded by AT5G43450; evidence: PMID 7579161
- xanthotoxin + a reduced [NADPH-hemoprotein reductase] + dioxygen => 5-hydroxyxanthotoxin + an oxidized [NADPH-hemoprotein reductase] + H2O (EC 1.14.14.164; RXN-20028)
   enzyme: CYP82C2, encoded by AT4G31970; evidence: PMID 18291319, 26352477. Note: The CYP82C2 gene of Arabidopsis thaliana, which encodes a cytochrome P-450 enzyme, is highly expressed under a variety of pathogen treatment conditions. One of the enzyme's activities was found to be the hydroxylation of xanthotoxin to 5-hydroxyxanthotoxin [PMID 18291319]. Xanthotoxin is a therapeutic furanocoumarin, or psoralen, that is primarily found in plants belonging to the Apiaceae and Rutaceae families. The product, 5-hydroxyxanthotoxin, is glycosylated in plants at the newly introduced hydroxyl group|. The related Arabidopsis cytochrome P-P450 CYP82C4 is also able to catalyze this activity [PMID 18291319]. A second activity is the 4-hydroxylation of indole-3-carbonyl nitrile to form 4-hydroxyindole-3-carbonyl nitrile [PMID 26352477]. The α-ketonitrile of these compounds is susceptible to nucleophilic attack, resulting in the displacement of a cyanide ion.
   enzyme: 8-methoxypsoralen 5-monooxygenase, encoded by AT4G31940; evidence: PMID 18291319, 29581584. Note: CYP82C4 was first described as a cytochrmoe P-450 that hydroxylates the furanocoumarin xanthotoxin at the 5 position. The activity was initially detected by screening 91 Arabidopsis seedlings overexpressing individual P450 enzymes against a panel of 50 compounds. To verify the activity, the gene was cloned and expressed in yeast. A related enzyme, encoded by the CYP82C2 gene, also catalyzed the same activity [PMID 18291319]. The product, 5-hydroxyxanthotoxin, is glycosylated in plants at the newly introduced hydroxyl group [PMID 18291319]. The enzyme was later shown to be involved in the production of fraxetin and sideretin, plant siderophores produced from scopoletin. CYP82C4 was a strong candidate for the enzyme catalyzing the hydroxylation of fraxetin because its expression is upregulated by iron deficiency. Mutation of the gene resulted in disappearance of sideretin and accumulation of fraxetin. The gene was expressed in yeast, and incubation of the microsomal fraction with fraxetin and NADPH resulted in production of sideretin (reduced form) [PMID 29581584].
   enzyme: fraxetin 5-hydroxylase, encoded by AT4G31950
- palmitoyl-CoA + NADPH + dioxygen + H+ => 16-hydroxypalmitoyl-CoA + NADP+ + H2O (EC 1.14.13; RXN-1061)
   enzyme: CYP86A8 monooxygenase, encoded by CYP86A8 (AT2G45970); evidence: PMID 11493698. Note: CYP86A8 hydroxylates fatty acids of various chain lengths, but the highest activity was observed with palmitate and oleate as substrates [PMID 11493698]. Arabidopsis mutants in CYP86A8 displayed defects in cuticle formation, which indicated a physiological role of CYP86A8 in cutin biosynthesis [PMID 11493698].
   enzyme: fatty acid ω-hydroxylase, encoded by CYP94C1 (AT2G27690); evidence: PMID 17868380. Note: The Arabidopsis enzyme was expressed in yeast. It had highest ω-hydroxylase activity with 9,10-epoxystearic acid, while also metabolized lauric acid (C12:0) and C18 unsaturated fatty acids. The enzyme activity with palmitic acid was low. When assayed with lauric acid, in addition to ω-hydroxylauric acid, a dicarboxylate derivative of lauric acid was detected after prolonged incubation. It indicates that CYP94C1 is capable of oxidizing fatty acids all the way to their dicarboxylate derivatives (so called ω-oxidation pathway).
- ergosta-5,7,24(28)-trien-3β-ol + dioxygen + a reduced [NADPH-hemoprotein reductase] => ergosta-5,7,22,24(28)-tetraen-3β-ol + 2 H2O + an oxidized [NADPH-hemoprotein reductase] (EC 1.14.19.41; RXN3O-227)
   enzyme: sterol 22-desaturase, encoded by AT2G28860, AT2G28850
   enzyme: Cytochrome P450 710A2, encoded by CYP710A2 (AT2G34490); evidence: PMID 16531502. Note: The gene encoding the Arabidopsis thaliana protein CYP710A2 was recombinantly expressed in insect cells. Microsomal fractions were used to characterize the substrate specificity and the C-22 desaturation activity of the enzyme [PMID 16531502]. The enzyme was shown to catalyze the C-22 desaturation of sitosterol and 24-epi-campesterol, but not that of campesterol. The activity of the enzyme was too low to allow for the reproducible determination of its kinetic parameters [PMID 16531502].
   enzyme: Cytochrome P450 710A1, encoded by CYP710A1 (AT2G34500); evidence: PMID 16531502. Note: The gene encoding the Arabidopsis thaliana protein CYP710A2 was recombinantly expressed in insect cells. Microsomal fractions were used to characterize the substrate specificity and the C-22 desaturation activity of the enzyme [PMID 16531502]. The enzyme was shown to catalyze the C-22 desaturation of sitosterol, but not that of 24-epi-campesterol or campesterol, showing a higher substrate specificity stringency that its homologue encoded by CYP710A2 [PMID 16531502].
- fraxetin + a reduced [NADPH-hemoprotein reductase] + dioxygen => sideretin (reduced form) + an oxidized [NADPH-hemoprotein reductase] + H2O (EC 1.14.14.164; RXN-20026)
   enzyme: Xanthotoxin 5-hydroxylase CYP82C2, encoded by AT4G31970; evidence: PMID 18291319, 26352477. Note: The CYP82C2 gene of Arabidopsis thaliana, which encodes a cytochrome P-450 enzyme, is highly expressed under a variety of pathogen treatment conditions. One of the enzyme's activities was found to be the hydroxylation of xanthotoxin to 5-hydroxyxanthotoxin [PMID 18291319]. Xanthotoxin is a therapeutic furanocoumarin, or psoralen, that is primarily found in plants belonging to the Apiaceae and Rutaceae families. The product, 5-hydroxyxanthotoxin, is glycosylated in plants at the newly introduced hydroxyl group|. The related Arabidopsis cytochrome P-P450 CYP82C4 is also able to catalyze this activity [PMID 18291319]. A second activity is the 4-hydroxylation of indole-3-carbonyl nitrile to form 4-hydroxyindole-3-carbonyl nitrile [PMID 26352477]. The α-ketonitrile of these compounds is susceptible to nucleophilic attack, resulting in the displacement of a cyanide ion.
   enzyme: fraxetin 5-monooxygenase, encoded by AT4G31940; evidence: PMID 18291319, 29581584. Note: CYP82C4 was first described as a cytochrmoe P-450 that hydroxylates the furanocoumarin xanthotoxin at the 5 position. The activity was initially detected by screening 91 Arabidopsis seedlings overexpressing individual P450 enzymes against a panel of 50 compounds. To verify the activity, the gene was cloned and expressed in yeast. A related enzyme, encoded by the CYP82C2 gene, also catalyzed the same activity [PMID 18291319]. The product, 5-hydroxyxanthotoxin, is glycosylated in plants at the newly introduced hydroxyl group [PMID 18291319]. The enzyme was later shown to be involved in the production of fraxetin and sideretin, plant siderophores produced from scopoletin. CYP82C4 was a strong candidate for the enzyme catalyzing the hydroxylation of fraxetin because its expression is upregulated by iron deficiency. Mutation of the gene resulted in disappearance of sideretin and accumulation of fraxetin. The gene was expressed in yeast, and incubation of the microsomal fraction with fraxetin and NADPH resulted in production of sideretin (reduced form) [PMID 29581584].
   enzyme: fraxetin 5-hydroxylase, encoded by AT4G31950
- deacetoxyvindoline + 2-oxoglutarate + dioxygen => 17-O-deacetylvindoline + succinate + CO2 (EC 1.14.11.20; 1.14.11.20-RXN)
   enzyme: deacetoxyvindoline 4-hydroxylase, encoded by AT1G06650, AT1G06640, AT5G59530, AT1G04350, AT1G06620, AT1G03410, AT5G59540
   enzyme: 1-aminocyclopropane-1-carboxylate oxidase, encoded by AT2G30830; evidence: PMID 7579161
- (22S)-22-hydroxycampesterol + a reduced [NADPH-hemoprotein reductase] + dioxygen => (22R,23R)-22,23-dihydroxycampesterol + an oxidized [NADPH-hemoprotein reductase] + H2O (EC 1.14.14.147; RXN-11529)
   enzyme: 3-epi-6-deoxocathasterone 23-monooxygenase, encoded by CYP90D1 (AT3G13730); evidence: PMID 17138693. Note: CYP90C1 and CYP90D1 were found to be brassinosteroid (BR) C-23 hydroxylases involved in BR biosynthesis. They are functional redundant. Double mutants displayed the characteristic BR-deficient dwarf phenotype which was not seen in neither of the single mutants. CYP90C1 and CYP90D1 were expressed in insect cells, respectively. The recombinant proteins in the microsomal fractions were assayed for substrate specificities and enzyme activities. CYP90C1 and 90D1 exhibited similar enzyme kinetics in the in vitro assays. Both enzymes had much higher activities with substrates 3-epi-6-deoxocathasterone, (22S,24R)-22-hydroxy-5alpha-ergostan-3-one, and (22S,24R)-22-hydroxyergost-4-en-3-one. On the other hand, (22S)-22-hydroxycampesterol and 6-deoxocathasterone were poor substrates. Between the two enzymes, CYP90D1 had lower substrate Kms and higher enzyme efficiencies as measured by Kcat/Km.
   enzyme: 3-epi-6-deoxocathasterone 23-monooxygenase, encoded by CYP90C1 (AT4G36380); evidence: PMID 17138693, 15703058. Note: Two Arabidopsis mutant lines (null alleles) rot3-1 and rot3-4 could only be rescued by exogenous application of castasterone or brassinolide. Moreover, these lines accumulate two brassinolide intermediates: typhasterol and 6-deoxotyphasterol [PMID 15703058]. It was therefore postulated that the product of this gene is likely to be involved in the conversion of TY to CS and 6-deoxo-TY to 6-deoxo-CS. CYP90C1 and CYP90D1 were later found to be brassinosteroid (BR) C-23 hydroxylases involved in BR biosynthesis [PMID 17138693]. They are functional redundant. Double mutants displayed the characteristic BR-deficient dwarf phenotype which was not seen in neither of the single mutants. CYP90C1 and CYP90D1 were expressed in insect cells, respectively. The recombinant proteins in the microsomal fractions were assayed for substrate specificities and enzyme activities. CYP90C1 and 90D1 exhibited similar enzyme kinetics in the in vitro assays. Both enzymes had much higher activities with substrates 3-epi-6-deoxocathasterone, (22S,24R)-22-hydroxy-5alpha-ergostan-3-one, and (22S,24R)-22-hydroxyergost-4-en-3-one. On the other hand, (22S)-22-hydroxycampesterol and 6-deoxocathasterone were poor substrates. Between the two enzymes, CYP90D1 had lower substrate Kms and higher enzyme efficiencies as measured by Kcat/Km.
   enzyme: 3beta,22alpha-dihydroxysteroid 3-dehydrogenase, encoded by CYP90A1 (AT5G05690); evidence: PMID 8612270
